her4.3 (ZFIN:ZDB-GENE-081030-7)
GO-CAM causal activity model. Organism: Danio rerio.

Annotated activities:
- her4.3 acts causally upstream of or within peripheral nervous system neuron axonogenesis [PMID 19084503]